polyethylene glycol-superoxide dismutase
Homo sapiens, Comparative Toxicogenomics Database, MeSH C063471

Interactions in context:
- polyethylene glycol-superoxide dismutase inhibits the reaction [2,3,5-trichloro-6-phenyl-(1,4)benzoquinone results in increased phosphorylation of CAV1 protein] (PMID 35349355)
- polyethylene glycol-superoxide dismutase inhibits the reaction [Arsenic results in increased expression of and results in increased activity of CTNNB1 protein] (PMID 22552367)
- polyethylene glycol-superoxide dismutase inhibits the reaction [chromium hexavalent ion results in increased expression of and results in increased activity of CTNNB1 protein] (PMID 22552367)

Effects on cell and tissue processes:
- polyethylene glycol-superoxide dismutase inhibits the reaction [4-chlorobiphenyl metabolite results in decreased cell population proliferation], in Prostate, Epithelial Cells, Cell Line (PMID 20163859)
- [polyethylene glycol-superoxide dismutase inhibits the reaction [Sodium Selenite results in increased abundance of Superoxides]] which results in decreased positive regulation of apoptotic process, in Lung, Cell Line, Tumor (PMID 24535002)
- polyethylene glycol-superoxide dismutase inhibits the reaction [Sodium Selenite results in increased positive regulation of apoptotic process], in Lung, Cell Line, Tumor (PMID 24535002)
- polyethylene glycol-superoxide dismutase inhibits the reaction [4-chlorobiphenyl metabolite results in increased reactive oxygen species biosynthetic process], in Prostate, Epithelial Cells, Cell Line (PMID 20163859)
